Urea degradation in Klebsiella aerogenes (Enterobacter aerogenes)

Class: Nitrogen metabolism

Sub-pathway: CO(2) and NH(3) from urea (urease route)
Step 1 of 1: Urease subunit gamma, gene ureA, UniProt P18316, EC 3.5.1.5
  urea + 2 H2O + H(+) = hydrogencarbonate + 2 NH4(+) [RHEA:20557] PMID:10500143, PMID:11015224, PMID:1400317, PMID:2211515, PMID:7721685, PMID:7855593, PMID:7909161, PMID:8318888, PMID:8808930
  Regulation: The apoenzyme can be activated in vitro in the presence of nickel ions and carbon dioxide, which promotes carbamylation of 'Lys-217' of the UreC (alpha) subunit.
  Location: Cytoplasm
  Evidence for the pathway: by sequence model
Step 1 of 1: Urease subunit beta, gene ureB, UniProt P18315, EC 3.5.1.5
  urea + 2 H2O + H(+) = hydrogencarbonate + 2 NH4(+) [RHEA:20557] PMID:10500143, PMID:11015224, PMID:1400317, PMID:2211515, PMID:7721685, PMID:7855593, PMID:7909161, PMID:8318888, PMID:8808930
  Regulation: The apoenzyme can be activated in vitro in the presence of nickel ions and carbon dioxide, which promotes carboxylation of 'Lys-217' of the UreC (alpha) subunit.
  Location: Cytoplasm
  Evidence for the pathway: by sequence model
Step 1 of 1: Urease subunit alpha, gene ureC, UniProt P18314, EC 3.5.1.5
  urea + 2 H2O + H(+) = hydrogencarbonate + 2 NH4(+) [RHEA:20557] PMID:10500143, PMID:11015224, PMID:1400317, PMID:2211515, PMID:7721685, PMID:7855593, PMID:7909161, PMID:8318888, PMID:8808930
  Cofactors: Ni cation
  Regulation: The apoenzyme can be activated in vitro in the presence of nickel ions and carbon dioxide, which promotes carboxylation of Lys-217.
  Location: Cytoplasm
  Evidence for the pathway: by sequence model
